Organism: Chlorobaculum parvum NCIB 8327
Source: RegPrecise 3
Regulator type: RNA regulatory element
Size: 2 genes in 1 operons
Method: comparative genomics reconstruction; positions are relative to the first gene's start codon

Regulated operons:
- metK-achY. Element: TCGGCATCCCCATTA... at -193 (score 67.5). Genes: metK (Cpar_0689): S-adenosylmethionine synthetase (EC 2.5.1.6); achY (Cpar_0688): Adenosylhomocysteinase (EC 3.3.1.1).

Regulon: SAM-Chlorobi regulon
Biological process: Methionine metabolism
Regulator family: RF01724
Regulog: SAM-Chlorobi - Chlorobiales
